Left side:
- (2E)-geranyl diphosphate [geranyl diphosphate(3−)]: CHEBI:58057; formula C10H17O7P2, charge -3; SMILES CC(C)=CCC/C(C)=C/COP(=O)([O-])OP(=O)([O-])[O-]
- H2O [water]: CHEBI:15377; formula H2O, charge 0; SMILES O
Right side:
- 4-terpineol: CHEBI:78884; formula C10H18O, charge 0; SMILES CC1=CCC(O)(C(C)C)CC1
- diphosphate [diphosphate(3−)]: CHEBI:33019; formula HO7P2, charge -3; SMILES O=P([O-])([O-])OP(=O)([O-])O
Reaction SMILES (left to right): CC(C)=CCC/C(C)=C/COP(=O)([O-])OP(=O)([O-])[O-].[H]O[H]>>CC1=CCC(O)(C(C)C)CC1.O=P([O-])([O-])OP(=O)([O-])O
Status: approved, chemically balanced.

Enzymes curated in Swiss-Prot (1 proteins, 1 organisms):
- Zea mays (Maize): TPS26, Alpha-terpineol synthase, chloroplastic (A0A1D6LTV0; physiological direction left-to-right; experimental; PMID:18218975)

Literature: PMID:18218975

These participants make up RHEA:60028: (2E)-geranyl diphosphate + H2O = 4-terpineol + diphosphate
